Drug: Detomidine hydrochloride (USAN)
KEGG drug D03702

Properties:
- Formula: C12H14N2. HCl
- Exact mass: 222.0924
- Mol weight: 222.71

Efficacy:
- Analgesic (veterinary), Sedative-hypnotic, alpha2-Adrenergic receptor agonist

Targets:
- ADRA2

Pathways of the targets:
- Neuroactive ligand-receptor interaction (hsa04080)

Interactions:
- Drug interaction

Class:
- Cardiovascular agent
- DG01456 Adrenergic receptor agonist
- DG01450 alpha-Adrenergic receptor agonist
- DG01449 alpha2-Adrenergic receptor agonist

Comment:
- Chemical structure group: DG01318

Cross-references:
- CAS: 90038-01-0
- PubChem: 17397794
- ChEMBL: CHEMBL2106210
- LigandBox: D03702
